Ccl19
Organism: Mus musculus
Protein name: C-C motif chemokine 19

Receptors in cell-cell communication lists:
1. Ackr4 (Atypical chemokine receptor 4): listed by Baccin 2020, Cain 2020, CellChatDB v2, CellTalkDB, ConnectomeDB2025, NicheNet v1, OmniPath ligrecextra, Yuzwa 2016; CCL signalling; secreted signaling; KEGG: mmu04060; inferred from the human pair; stimulation; Chemokine; secreted ligand; curators' verdict: incorrect; PMID 11981810, 23341447, 32480426, 10706668, 22633458, 16189514
2. Ccr7 (C-C chemokine receptor type 7): listed by Baccin 2020, Cain 2020, CellChatDB v2, CellTalkDB, ConnectomeDB2025, NicheNet v1, OmniPath ligrecextra, Yuzwa 2016; CCL signalling; secreted signaling; KEGG: mmu04060; inferred from the human pair; stimulation; Chemokine; secreted ligand; curators' verdict: correct; PMID 11342595, 9153236, 9507024, 16904643, 22633458, 10699158, 10512740, 24218476, 19497875, 15546958
3. Ccrl2 (C-C chemokine receptor-like 2): listed by Baccin 2020, Cain 2020, ConnectomeDB2025, Ding 2016, NicheNet v1, OmniPath ligrecextra; inferred from the human pair; stimulation; Chemokine; secreted ligand; curators' verdict: correct; PMID 20002784, 22633458
4. Ackr2 (Atypical chemokine receptor 2): listed by Baccin 2020, Cain 2020, NicheNet v1, OmniPath ligrecextra, Yuzwa 2016; predicted; stimulation; Chemokine; secreted ligand; curators' verdict: incorrect; PMID 10706668, 16189514
5. Cxcr3 (C-X-C chemokine receptor type 3): listed by Baccin 2020, Cain 2020, CellTalkDB, NicheNet v1, OmniPath ligrecextra; stimulation; Chemokine; secreted ligand; curators' verdict: correct; PMID 21611855, 9660793
6. Ccr10 (C-C chemokine receptor type 10): listed by Baccin 2020, ConnectomeDB2025, NicheNet v1, OmniPath ligrecextra; inferred from the human pair; predicted; stimulation; Chemokine; secreted ligand; curators' verdict: not expressed; PMID 10706668
7. Adra2a (Alpha-2A adrenergic receptor): listed by NicheNet v1, OmniPath ligrecextra; predicted; PMID 32196115
8. Mtnr1a (Melatonin receptor type 1A): listed by NicheNet v1, OmniPath ligrecextra; predicted; PMID 32196115
9. Ackr3 (Atypical chemokine receptor 3): listed by NicheNet v1; predicted
10. Adora1 (Adenosine receptor A1): listed by NicheNet v1; predicted
11. Adora3 (Adenosine receptor A3): listed by NicheNet v1; predicted
12. Adra2b (Alpha-2B adrenergic receptor): listed by NicheNet v1; predicted
13. Adra2c (Alpha-2C adrenergic receptor): listed by NicheNet v1; predicted
14. Agtr2 (Type-2 angiotensin II receptor): listed by NicheNet v1; predicted
15. Aplnr (Apelin receptor): listed by NicheNet v1; predicted
16. Bdkrb1 (B1 bradykinin receptor): listed by NicheNet v1; predicted
17. Bdkrb2 (B2 bradykinin receptor): listed by NicheNet v1; predicted
18. C3ar1 (C3a anaphylatoxin chemotactic receptor): listed by NicheNet v1; predicted
19. C5ar1 (C5a anaphylatoxin chemotactic receptor 1): listed by NicheNet v1; predicted
20. Casr (Extracellular calcium-sensing receptor): listed by NicheNet v1; predicted
21. Ccr1 (C-C chemokine receptor type 1): listed by NicheNet v1; predicted
22. Ccr2 (C-C chemokine receptor type 2): listed by NicheNet v1; predicted
23. Ccr3 (Probable C-C chemokine receptor type 3): listed by NicheNet v1; predicted
24. Ccr4 (C-C chemokine receptor type 4): listed by NicheNet v1; predicted
25. Ccr5 (C-C chemokine receptor type 5): listed by NicheNet v1; predicted
26. Ccr6 (C-C chemokine receptor type 6): listed by NicheNet v1; predicted
27. Ccr8 (C-C chemokine receptor type 8): listed by NicheNet v1; predicted
28. Ccr9 (C-C chemokine receptor type 9): listed by NicheNet v1; predicted
29. Chrm2 (Muscarinic acetylcholine receptor M2): listed by NicheNet v1; predicted
30. Chrm4 (Muscarinic acetylcholine receptor M4): listed by NicheNet v1; predicted
31. Cnr1 (Cannabinoid receptor 1): listed by NicheNet v1; predicted
32. Cnr2 (Cannabinoid receptor 2): listed by NicheNet v1; predicted
33. Cxcr1 (C-X-C chemokine receptor type 1): listed by NicheNet v1; predicted
34. Cxcr2 (C-X-C chemokine receptor type 2): listed by NicheNet v1; predicted
35. Cxcr4 (C-X-C chemokine receptor type 4): listed by NicheNet v1; predicted
36. Cxcr5 (C-X-C chemokine receptor type 5): listed by NicheNet v1; predicted
37. Cxcr6 (C-X-C chemokine receptor type 6): listed by NicheNet v1; predicted
38. Drd2 (Dopamine receptor D2): listed by NicheNet v1; predicted
39. Drd3 (Dopamine receptor D3): listed by NicheNet v1; predicted
40. Drd4 (Dopamine receptor D4): listed by NicheNet v1; predicted
41. Fpr1 (N-formyl peptide receptor 1): listed by NicheNet v1; predicted
42. Fpr2 (Formyl peptide receptor 2): listed by NicheNet v1; predicted
43. G5E8D5: listed by OmniPath ligrecextra; PMID 32196115
44. Gabbr1 (Gamma-aminobutyric acid type B receptor subunit 1): listed by NicheNet v1; predicted
45. Gabbr2 (Gamma-aminobutyric acid type B receptor subunit 2): listed by NicheNet v1; predicted
46. Galr1 (Galanin receptor type 1): listed by NicheNet v1; predicted
47. Galr2 (Galanin receptor type 2): listed by NicheNet v1; predicted
48. Galr3 (Galanin receptor type 3): listed by NicheNet v1; predicted
49. Gper1 (G protein-coupled estrogen receptor 1): listed by NicheNet v1; predicted
50. Gpr17 (Uracil nucleotide/cysteinyl leukotriene receptor): listed by NicheNet v1; predicted
51. Gpr18 (N-arachidonyl glycine receptor): listed by NicheNet v1; predicted
52. Gpr55 (G protein-coupled receptor 55): listed by NicheNet v1; predicted
53. Grm2 (Metabotropic glutamate receptor 2): listed by NicheNet v1; predicted
54. Grm3 (Metabotropic glutamate receptor 3): listed by NicheNet v1; predicted
55. Grm4 (Metabotropic glutamate receptor 4): listed by NicheNet v1; predicted
56. Grm6 (Metabotropic glutamate receptor 6): listed by NicheNet v1; predicted
57. Grm7 (Metabotropic glutamate receptor 7): listed by NicheNet v1; predicted
58. Grm8 (Metabotropic glutamate receptor 8): listed by NicheNet v1; predicted
59. Hcar1 (Hydroxycarboxylic acid receptor 1): listed by NicheNet v1; predicted
60. Hcar2 (Hydroxycarboxylic acid receptor 2): listed by NicheNet v1; predicted
61. Hrh3 (Histamine H3 receptor): listed by NicheNet v1; predicted
62. Hrh4 (Histamine H4 receptor): listed by NicheNet v1; predicted
63. Htr1a (5-hydroxytryptamine receptor 1A): listed by NicheNet v1; predicted
64. Htr1b (5-hydroxytryptamine receptor 1B): listed by NicheNet v1; predicted
65. Htr1d (5-hydroxytryptamine receptor 1D): listed by NicheNet v1; predicted
66. Htr1f (5-hydroxytryptamine receptor 1F): listed by NicheNet v1; predicted
67. Htr5a (5-hydroxytryptamine receptor 5A): listed by NicheNet v1; predicted
68. Lpar1 (Lysophosphatidic acid receptor 1): listed by NicheNet v1; predicted
69. Lpar2 (Lysophosphatidic acid receptor 2): listed by NicheNet v1; predicted
70. Lpar3 (Lysophosphatidic acid receptor 3): listed by NicheNet v1; predicted
71. Lpar5 (Lysophosphatidic acid receptor 5): listed by NicheNet v1; predicted
72. Mchr1 (Melanin-concentrating hormone receptor 1): listed by NicheNet v1; predicted
73. Mtnr1b (Melatonin receptor type 1B): listed by NicheNet v1; predicted
74. Nmur1 (Neuromedin-U receptor 1): listed by NicheNet v1; predicted
75. Nmur2 (Neuromedin-U receptor 2): listed by NicheNet v1; predicted
76. Npbwr1 (Neuropeptides B/W receptor type 1): listed by NicheNet v1; predicted
77. Npy1r (Neuropeptide Y receptor type 1): listed by NicheNet v1; predicted
78. Npy2r (Neuropeptide Y receptor type 2): listed by NicheNet v1; predicted
79. Npy4r (Neuropeptide Y receptor type 4): listed by NicheNet v1; predicted
80. Npy5r (Neuropeptide Y receptor type 5): listed by NicheNet v1; predicted
81. Oprd1 (Delta-type opioid receptor): listed by NicheNet v1; predicted
82. Oprk1 (Kappa-type opioid receptor): listed by NicheNet v1; predicted
83. Oprl1 (Nociceptin receptor): listed by NicheNet v1; predicted
84. Oprm1 (Mu-type opioid receptor): listed by NicheNet v1; predicted
85. Oxgr1 (2-oxoglutarate receptor 1): listed by NicheNet v1; predicted
86. P2ry12 (P2Y purinoceptor 12): listed by NicheNet v1; predicted
87. P2ry13 (P2Y purinoceptor 13): listed by NicheNet v1; predicted
88. P2ry14 (P2Y purinoceptor 14): listed by NicheNet v1; predicted
89. P2ry4 (P2Y purinoceptor 4): listed by NicheNet v1; predicted
90. Ptgdr2 (Prostaglandin D2 receptor 2): listed by NicheNet v1; predicted
91. Ptger3 (Prostaglandin E2 receptor EP3 subtype): listed by NicheNet v1; predicted
92. Rxfp3 (Relaxin-3 receptor 1): listed by NicheNet v1; predicted
93. Rxfp4 (Relaxin-3 receptor 2): listed by NicheNet v1; predicted
94. S1pr1 (Sphingosine 1-phosphate receptor 1): listed by NicheNet v1; predicted
95. S1pr2 (Sphingosine 1-phosphate receptor 2): listed by NicheNet v1; predicted
96. S1pr3 (Sphingosine 1-phosphate receptor 3): listed by NicheNet v1; predicted
97. S1pr4 (Sphingosine 1-phosphate receptor 4): listed by NicheNet v1; predicted
98. S1pr5 (Sphingosine 1-phosphate receptor 5): listed by NicheNet v1; predicted
99. Sstr1 (Somatostatin receptor type 1): listed by NicheNet v1; predicted
100. Sstr2 (Somatostatin receptor type 2): listed by NicheNet v1; predicted
101. Sstr3 (Somatostatin receptor type 3): listed by NicheNet v1; predicted
102. Sstr4 (Somatostatin receptor type 4): listed by NicheNet v1; predicted
103. Sstr5 (Somatostatin receptor type 5): listed by NicheNet v1; predicted
104. Sucnr1 (Succinate receptor 1): listed by NicheNet v1; predicted
105. Tas2r108: listed by NicheNet v1; predicted
106. Tas2r114 (Taste receptor type 2 member 114): listed by NicheNet v1; predicted
107. Tas2r118: listed by NicheNet v1; predicted
108. Tas2r119 (Taste receptor type 2 member 119): listed by NicheNet v1; predicted
109. Tas2r120 (Taste receptor type 2 member 120): listed by NicheNet v1; predicted
110. Tas2r121: listed by NicheNet v1; predicted
111. Tas2r126: listed by NicheNet v1; predicted
112. Tas2r130: listed by NicheNet v1; predicted
113. Tas2r135 (Taste receptor type 2 member 135): listed by NicheNet v1; predicted
114. Tas2r136 (Taste receptor type 2 member 136): listed by NicheNet v1; predicted
115. Tas2r137: listed by NicheNet v1; predicted
116. Tas2r138: listed by NicheNet v1; predicted
117. Tas2r139: listed by NicheNet v1; predicted
118. Tas2r140 (Taste receptor type 2 member 140): listed by NicheNet v1; predicted
119. Tas2r144: listed by NicheNet v1; predicted